Pathway: L-rhamnose degradation
Organism: Shigella flexneri

Class: Carbohydrate degradation

Sub-pathway: glycerone phosphate from L-rhamnose
Step 1 of 3: L-rhamnose isomerase, gene rhaA (SF3980), UniProt Q83IU4, EC 5.3.1.14
  L-rhamnopyranose = L-rhamnulose [RHEA:23160]
  Cofactors: Mn(2+)
  Location: Cytoplasm
  Function: Catalyzes the interconversion of L-rhamnose and L-rhamnulose.
  Evidence for the pathway: by sequence model
Step 2 of 3: Rhamnulokinase, gene rhaB (SF3981), UniProt Q83IU3, EC 2.7.1.5
  L-rhamnulose + ATP = L-rhamnulose 1-phosphate + ADP + H(+) [RHEA:20117]
  Cofactors: Mg(2+)
  Function: Involved in the catabolism of L-rhamnose (6-deoxy-L-mannose). Catalyzes the transfer of the gamma-phosphate group from ATP to the 1-hydroxyl group of L-rhamnulose to yield L-rhamnulose 1-phosphate.
  Evidence for the pathway: by sequence model
Step 3 of 3: Rhamnulose-1-phosphate aldolase, gene rhaD (SF3979), UniProt Q83PE1, EC 4.1.2.19
  L-rhamnulose 1-phosphate = (S)-lactaldehyde + dihydroxyacetone phosphate [RHEA:19689]
  Cofactors: Zn(2+)
  Location: Cytoplasm
  Evidence for the pathway: by sequence model
